Quercetin (part 5 of 7)
Mus musculus, Comparative Toxicogenomics Database, MeSH D011794

- Quercetin inhibits the reaction [Carbon Tetrachloride results in decreased expression of TXN1 mRNA] (PMID 25471833)
- Quercetin inhibits the reaction [Carbon Tetrachloride results in decreased expression of TXN2 mRNA] (PMID 25471833)
- Quercetin inhibits the reaction [Carbon Tetrachloride results in decreased expression of TXNRD1 mRNA] (PMID 25471833)
- Quercetin inhibits the reaction [Carbon Tetrachloride results in decreased expression of TXNRD2 mRNA] (PMID 25471833)
- Quercetin promotes the reaction [Lipopolysaccharides results in increased expression of UBE2A mRNA] (PMID 22185406)
- Quercetin inhibits the reaction [Lipopolysaccharides results in decreased expression of UBE2D2A mRNA] (PMID 22185406)
- Quercetin inhibits the reaction [Dietary Fats results in decreased expression of UCP1 mRNA] (PMID 24465016)
- Quercetin inhibits the reaction [Benzo(a)pyrene results in increased expression of UCP2 mRNA] (PMID 28533128)
- Quercetin inhibits the reaction [[Dietary Fats co-treated with Dietary Sucrose] results in increased expression of UCP2 mRNA] (PMID 21462320)
- [Resveratrol co-treated with Quercetin co-treated with Phytic Acid] results in increased expression of UCP3 mRNA (PMID 18657603)
- Quercetin inhibits the reaction [Ethylnitrosourea results in decreased phosphorylation of ULK1 protein] (PMID 32902906)
- Quercetin inhibits the reaction [potassium oxonate affects the expression of UMOD protein] (PMID 21909718)
- Quercetin inhibits the reaction [potassium oxonate results in increased expression of UMOD mRNA] (PMID 21909718)
- [Quercetin co-treated with Dietary Fats] affects the expression of USP2 mRNA (PMID 23359794)
- [Quercetin co-treated with Lipopolysaccharides] results in decreased expression of VCAM1 mRNA (PMID 38823456)
- Quercetin inhibits the reaction [Lipopolysaccharides results in increased expression of VCAM1 mRNA] (PMID 22185406)
- Quercetin promotes the reaction [Tamoxifen results in decreased expression of VEGFA mRNA] (PMID 15067354)
- Quercetin inhibits the reaction [4-nitrophenol results in increased expression of XBP1 mRNA] (PMID 23997041)

Effects on cell and tissue processes:
- Quercetin inhibits the reaction [lead acetate results in decreased activation of protein kinase A activity], in Brain (PMID 23855546)
- Quercetin inhibits the reaction [Dietary Fats results in decreased activation of protein kinase B activity], in Epididymis, Adipose Tissue, White (PMID 24465016)
- Quercetin inhibits the reaction [Diethylnitrosamine results in increased activation of protein kinase B activity], in Liver (PMID 34726822)
- Quercetin inhibits the reaction [lead acetate results in decreased activation of protein kinase B activity], in Brain (PMID 23855546)
- Quercetin inhibits the reaction [Lipopolysaccharides results in increased activation of protein kinase B activity], in Lung (PMID 23099361)
- Quercetin inhibits the reaction [[Methionine deficiency co-treated with Choline deficiency] results in increased activation of protein kinase B activity], in Liver (PMID 25712622)
- Quercetin inhibits the reaction [teleocidins results in increased activation of protein kinase C activity], in Skin (PMID 3089985)
- [Quercetin affects the activity of SIRT1 protein] inhibits the reaction [Dietary Fats results in increased adipose tissue development], in Epididymis, Adipose Tissue (PMID 24025686)
- Quercetin inhibits the reaction [Dietary Fats results in increased adipose tissue development], in Epididymis, Adipose Tissue (PMID 24025686)
- Quercetin inhibits the reaction [Alloxan results in increased alkaline phosphatase activity], in Serum (PMID 24946265)
- Doxorubicin inhibits the reaction [Quercetin results in increased apoptotic DNA fragmentation], in Skin, Cell Line, Tumor (PMID 15538571)
- Quercetin results in increased apoptotic DNA fragmentation, in Skin, Cell Line, Tumor (PMID 15538571)
- Tetradecanoylphorbol Acetate promotes the reaction [Quercetin results in increased apoptotic DNA fragmentation], in Skin, Cell Line, Tumor (PMID 15538571)
- Catechin promotes the reaction [Quercetin inhibits the reaction [[Glucose deficiency co-treated with Oxygen deficiency] results in increased apoptotic process]], in Cerebral Cortex, Neurons, Cells, Cultured (PMID 26363153)
- Doxorubicin inhibits the reaction [Quercetin results in increased apoptotic process], in Skin, Cell Line, Tumor (PMID 15538571)
- [Quercetin co-treated with Curcumin] inhibits the reaction [Benzo(a)pyrene results in increased apoptotic process], in Lung (PMID 28681665)
- Quercetin inhibits the reaction [4-nitro-3-cresol results in increased apoptotic process], in Testis (PMID 22467373)
- Quercetin inhibits the reaction [Cadmium Chloride results in increased apoptotic process], in Testis, Germ Cells (PMID 21337715)
- Quercetin inhibits the reaction [[Glucose deficiency co-treated with Oxygen deficiency] results in increased apoptotic process], in Cerebral Cortex, Neurons, Cells, Cultured (PMID 26363153)
- Quercetin inhibits the reaction [Hydrogen Peroxide results in increased apoptotic process], in Pulmonary Alveoli, Epithelial Cells, Cell Line (PMID 22138401)
- Quercetin inhibits the reaction [perfluorooctanoic acid results in increased apoptotic process], in Liver (PMID 26054880)
- Quercetin inhibits the reaction [Streptozocin results in increased apoptotic process], in Embryo, Mammalian, Neural Tube (PMID 26887929)
- Quercetin promotes the reaction [Catechin inhibits the reaction [[Glucose deficiency co-treated with Oxygen deficiency] results in increased apoptotic process]], in Cerebral Cortex, Neurons, Cells, Cultured (PMID 26363153)
- Quercetin results in increased apoptotic process, in Skin, Cell Line, Tumor (PMID 15538571, 24275163)
- Quercetin results in increased apoptotic process, in Peritoneal Cavity, T-Lymphocytes (PMID 26076811)
- Quercetin results in increased apoptotic process, in Blood, Cell Line, Tumor (PMID 25543474)
- Quercetin results in increased apoptotic process, in 3T3-L1 Cells (PMID 18586010)
- Tetradecanoylphorbol Acetate promotes the reaction [Quercetin results in increased apoptotic process], in Skin, Cell Line, Tumor (PMID 15538571)
- Quercetin inhibits the reaction [Rotenone results in increased astrocyte activation], in Substantia Nigra (PMID 35822592)
- Quercetin inhibits the reaction [Rotenone results in increased astrocyte activation], in Hippocampus (PMID 35822592)
- [Quercetin results in decreased response to muscle activity] which results in decreased astrocyte activation, in Spinal Cord (PMID 27583449)
- Quercetin inhibits the reaction [lipopolysaccharide, Escherichia coli O111 B4 results in increased astrocyte development], in Hippocampus (PMID 28984087)
- Quercetin inhibits the reaction [lipopolysaccharide, Escherichia coli O111 B4 results in increased astrocyte development], in Substantia Nigra (PMID 28984087)
- Quercetin affects the reaction [Dietary Fats affects ATP hydrolysis activity], in Heart (PMID 27260466)
- [Quercetin co-treated with Ethylnitrosourea] results in increased autophagy, in Femur, Bone Marrow (PMID 32902906)
- Quercetin inhibits the reaction [POMC protein results in increased cAMP biosynthetic process], in Skin, Cell Line, Tumor (PMID 21290442)
- acetyl-aspartyl-glutamyl-valyl-aspartal inhibits the reaction [Quercetin results in increased cell death], in Cerebral Cortex, Neurons, Cells, Cultured (PMID 12826665)
- Catechin promotes the reaction [Quercetin inhibits the reaction [[Glucose deficiency co-treated with Oxygen deficiency] results in increased cell death]], in Cerebral Cortex, Neurons, Cells, Cultured (PMID 26363153)
- [Quercetin co-treated with Hydrogen Peroxide] results in increased cell death, in Tumor Cells, Cultured (PMID 27494022)
- Quercetin inhibits the reaction [[Glucose deficiency co-treated with Oxygen deficiency] results in increased cell death], in Cerebral Cortex, Neurons, Cells, Cultured (PMID 26363153)
- Quercetin inhibits the reaction [Okadaic Acid results in increased cell death], in Hippocampus, Cell Line (PMID 27050422)
- Quercetin promotes the reaction [Catechin inhibits the reaction [[Glucose deficiency co-treated with Oxygen deficiency] results in increased cell death]], in Cerebral Cortex, Neurons, Cells, Cultured (PMID 26363153)
- Quercetin results in increased cell death, in Cerebral Cortex, Neurons, Cells, Cultured (PMID 12826665)
- Doxorubicin inhibits the reaction [Quercetin results in decreased cell migration], in Skin, Cell Line, Tumor (PMID 14593496)
- Phorbol 12,13-Dibutyrate inhibits the reaction [Quercetin results in decreased cell migration], in Skin, Cell Line, Tumor (PMID 14593496)
- Quercetin results in decreased cell migration, in Skin, Cell Line, Tumor (PMID 14593496)
- acetyl-aspartyl-glutamyl-valyl-aspartal inhibits the reaction [Quercetin results in decreased cell population proliferation], in Cerebral Cortex, Neurons, Cells, Cultured (PMID 12826665)
- [Quercetin co-treated with Hydrogen Peroxide] results in decreased cell population proliferation, in Tumor Cells, Cultured (PMID 27494022)
- Quercetin inhibits the reaction [Benzo(a)pyrene results in increased cell population proliferation], in Fibroblasts, Cell Line, Transformed (PMID 28533128)
- Quercetin inhibits the reaction [Hydrogen Peroxide results in decreased cell population proliferation], in Pulmonary Alveoli, Epithelial Cells, Cell Line (PMID 22138401)
- Quercetin inhibits the reaction [IGF1 protein results in increased cell population proliferation], in Keratinocytes, Cell Line, Tumor (PMID 24353828)
- Quercetin results in decreased cell population proliferation, in Cerebral Cortex, Neurons, Cells, Cultured (PMID 12826665)
- Quercetin results in increased cell population proliferation, in Breast, Cell Line, Tumor (PMID 32757775)
- tin protoporphyrin IX inhibits the reaction [Quercetin inhibits the reaction [Hydrogen Peroxide results in decreased cell population proliferation]], in Pulmonary Alveoli, Epithelial Cells, Cell Line (PMID 22138401)
- Quercetin affects cellular calcium ion homeostasis, in Cerebral Cortex, Neurons, Cells, Cultured, Mitochondria (PMID 26363153)
- Thapsigargin inhibits the reaction [Quercetin affects cellular calcium ion homeostasis], in Cerebral Cortex, Neurons, Cells, Cultured, Mitochondria (PMID 26363153)
- Mirtazapine promotes the reaction [Quercetin inhibits the reaction [phenylhydrazine results in decreased cellular metabolic process]], in Epididymis, Spermatozoa (PMID 38740240)
- NFE2L2 protein affects the reaction [Quercetin results in increased cellular metabolic process], in Hippocampus, Neurons, Cell Line, Transformed (PMID 36584933)
- Quercetin inhibits the reaction [Chlorpyrifos results in decreased cellular metabolic process], in Spleen, Cells, Cultured (PMID 32120800)
- Quercetin inhibits the reaction [phenylhydrazine results in decreased cellular metabolic process], in Epididymis, Spermatozoa (PMID 38740240)
- Quercetin promotes the reaction [Mirtazapine inhibits the reaction [phenylhydrazine results in decreased cellular metabolic process]], in Epididymis, Spermatozoa (PMID 38740240)
- Quercetin results in increased cellular metabolic process, in Hippocampus, Neurons, Cell Line, Transformed (PMID 36584933)
- [Quercetin co-treated with Catechin] affects the reaction [[Glucose deficiency co-treated with Oxygen deficiency] results in decreased cellular respiration], in Cerebral Cortex, Neurons, Cells, Cultured (PMID 26363153)
- Quercetin inhibits the reaction [Alloxan results in increased cellular response to DNA damage stimulus], in Liver (PMID 24946265)
- Quercetin inhibits the reaction [Alloxan results in increased cellular response to DNA damage stimulus], in Kidney (PMID 24946265)
- Quercetin inhibits the reaction [Alloxan results in increased cellular response to DNA damage stimulus], in Pancreas (PMID 24946265)
- Quercetin inhibits the reaction [Diethylstilbestrol results in increased cellular response to DNA damage stimulus], in Spermatogonia, Stem Cells (PMID 28315349)
- Quercetin results in decreased cellular response to lipopolysaccharide, in Hippocampus (PMID 28984087)
- Quercetin results in decreased cellular response to lipopolysaccharide, in Substantia Nigra (PMID 28984087)
- Quercetin inhibits the reaction [[myelin oligodendrocyte glycoprotein (35-55) co-treated with Pertussis Toxin co-treated with Freund's Adjuvant] results in decreased central nervous system myelination], in Spinal Cord (PMID 38823456)
- Nitric Oxide deficiency inhibits the reaction [Quercetin results in increased cGMP biosynthetic process], in Interstitial Cells of Cajal, Intestine, Small, Cells, Cultured (PMID 25967872)
- Quercetin results in increased cGMP biosynthetic process, in Interstitial Cells of Cajal, Intestine, Small, Cells, Cultured (PMID 25967872)
- Quercetin affects the reaction [APOE protein affects the reaction [Dietary Fats affects cholesterol biosynthetic process]], in Plasma (PMID 24017971)
- Quercetin affects the reaction [Dietary Fats affects cholesterol biosynthetic process], in Plasma (PMID 24017971)
- Quercetin inhibits the reaction [[APOE protein mutant form results in increased susceptibility to Dietary Fats] which results in increased cholesterol biosynthetic process], in Plasma (PMID 22869926)
- Quercetin inhibits the reaction [Dietary Fats results in increased cholesterol biosynthetic process], in Serum (PMID 22447684)
- Quercetin inhibits the reaction [[Ethanol co-treated with Iron Carbonyl Compounds] results in increased cholesterol biosynthetic process], in Liver (PMID 24746831)
- Quercetin inhibits the reaction [Ethanol results in increased cholesterol biosynthetic process], in Liver (PMID 24746831)
- Quercetin inhibits the reaction [Iron Carbonyl Compounds results in increased cholesterol biosynthetic process], in Liver (PMID 24746831)
- Quercetin inhibits the reaction [TGFB1 protein results in increased collagen biosynthetic process], in NIH 3T3 Cells (PMID 21216973)
- tin protoporphyrin IX inhibits the reaction [Quercetin inhibits the reaction [TGFB1 protein results in increased collagen biosynthetic process]], in NIH 3T3 Cells (PMID 21216973)
- erastin inhibits the reaction [Quercetin inhibits the reaction [[ochratoxin A affects creatinine metabolic process] which results in increased abundance of Creatinine]], in Serum (PMID 39053875)
- Quercetin inhibits the reaction [Alloxan affects creatinine metabolic process], in Serum (PMID 24946265)
- Quercetin inhibits the reaction [[ochratoxin A affects creatinine metabolic process] which results in increased abundance of Creatinine], in Serum (PMID 39053875)
- Quercetin inhibits the reaction [potassium oxonate affects creatinine metabolic process], in Serum (PMID 21909718)
- Mirtazapine promotes the reaction [Quercetin inhibits the reaction [[phenylhydrazine results in increased detection of oxidative stress] which results in increased abundance of Malondialdehyde]], in Testis (PMID 38740240)
- Quercetin analog inhibits the reaction [[Indomethacin results in increased detection of oxidative stress] which results in increased abundance of Malondialdehyde], in Stomach (PMID 38447874)
- Quercetin inhibits the reaction [[Indomethacin results in increased detection of oxidative stress] which results in increased abundance of Malondialdehyde], in Stomach (PMID 38447874)
- Quercetin inhibits the reaction [[phenylhydrazine results in increased detection of oxidative stress] which results in increased abundance of Malondialdehyde], in Testis (PMID 38740240)
- Quercetin inhibits the reaction [Streptozocin results in increased detection of oxidative stress], in Embryo, Mammalian, Neural Tube (PMID 26887929)
- Quercetin promotes the reaction [Mirtazapine inhibits the reaction [[phenylhydrazine results in increased detection of oxidative stress] which results in increased abundance of Malondialdehyde]], in Testis (PMID 38740240)
- Quercetin inhibits the reaction [bisphenol A results in decreased DNA biosynthetic process], in Liver (PMID 22125951)
- Quercetin inhibits the reaction [bisphenol A results in decreased DNA biosynthetic process], in Kidney (PMID 22125951)
- Quercetin results in increased DNA damage checkpoint signaling, in Cell Line, Tumor (PMID 24595819)
- Mirtazapine promotes the reaction [Quercetin inhibits the reaction [phenylhydrazine results in increased DNA duplex unwinding]], in Epididymis, Spermatozoa (PMID 38740240)
- Quercetin inhibits the reaction [phenylhydrazine results in increased DNA duplex unwinding], in Epididymis, Spermatozoa (PMID 38740240)
- Quercetin promotes the reaction [Mirtazapine inhibits the reaction [phenylhydrazine results in increased DNA duplex unwinding]], in Epididymis, Spermatozoa (PMID 38740240)
- Quercetin inhibits the reaction [nickel sulfate results in increased DNA methylation], in Liver (PMID 25957741)
- Quercetin inhibits the reaction [INS protein results in increased establishment of protein localization to plasma membrane], in 3T3-L1 Cells (PMID 30591588)
- Quercetin inhibits the reaction [[INS protein results in increased establishment of protein localization to plasma membrane] which affects the localization of SLC2A4 protein], in 3T3-L1 Cells (PMID 30591588)
- Quercetin inhibits the reaction [Rotenone results in decreased exploration behavior] (PMID 35822592)
- [sodium arsenate co-treated with Quercetin] affects feeding behavior (PMID 37797956)
- Quercetin inhibits the reaction [erastin results in increased ferroptosis], in Hippocampus, Neurons, Cell Line, Transformed (PMID 36584933)
- Quercetin inhibits the reaction [NFE2L2 protein affects the reaction [erastin results in increased ferroptosis]], in Hippocampus, Neurons, Cell Line, Transformed (PMID 36584933)
- Quercetin inhibits the reaction [NFE2L2 protein affects the reaction [RSL3 compound results in increased ferroptosis]], in Hippocampus, Neurons, Cell Line, Transformed (PMID 36584933)
- Quercetin inhibits the reaction [RSL3 compound results in increased ferroptosis], in Hippocampus, Neurons, Cell Line, Transformed (PMID 36584933)
- Quercetin inhibits the reaction [Alloxan results in increased fructose 1,6-bisphosphate 1-phosphatase activity], in Liver (PMID 24946265)
- Quercetin inhibits the reaction [Alloxan results in increased fructose 1,6-bisphosphate 1-phosphatase activity], in Kidney (PMID 24946265)
- Quercetin inhibits the reaction [Alloxan results in increased fructose 1,6-bisphosphate 1-phosphatase activity], in Muscle, Skeletal (PMID 24946265)
- Quercetin inhibits the reaction [Alloxan results in increased glucose-6-phosphatase activity], in Liver (PMID 24946265)
- Quercetin inhibits the reaction [Alloxan results in increased glucose-6-phosphatase activity], in Kidney (PMID 24946265)
- Quercetin inhibits the reaction [Alloxan results in increased glucose-6-phosphatase activity], in Muscle, Skeletal (PMID 24946265)
- Glutathione promotes the reaction [Quercetin results in increased glutathione biosynthetic process], in Macrophages, Cell Line (PMID 25204422)
- Quercetin inhibits the reaction [4-nitro-3-cresol results in decreased glutathione biosynthetic process], in Testis (PMID 22467373)
- Quercetin inhibits the reaction [Alloxan results in decreased glutathione biosynthetic process], in Liver (PMID 24946265)
- Quercetin inhibits the reaction [Alloxan results in decreased glutathione biosynthetic process], in Kidney (PMID 24946265)
- Quercetin inhibits the reaction [Alloxan results in decreased glutathione biosynthetic process], in Pancreas (PMID 24946265)
- Quercetin inhibits the reaction [Alloxan results in decreased glutathione biosynthetic process], in Muscle, Skeletal (PMID 24946265)
- Quercetin inhibits the reaction [Benzo(a)pyrene results in decreased glutathione biosynthetic process], in Lung (PMID 18057710)
- Quercetin inhibits the reaction [Cadmium Chloride results in decreased glutathione biosynthetic process], in Testis (PMID 21337715)
- Quercetin inhibits the reaction [Carbon Tetrachloride results in decreased glutathione biosynthetic process], in Liver (PMID 22902988)
- Quercetin inhibits the reaction [Dietary Fats results in decreased glutathione biosynthetic process], in Heart (PMID 27260466)
- Quercetin inhibits the reaction [Okadaic Acid results in decreased glutathione biosynthetic process], in Hippocampus, Cell Line (PMID 27050422)
- Quercetin inhibits the reaction [potassium superoxide results in decreased glutathione biosynthetic process], in Skin (PMID 25714890)
- Quercetin results in increased glutathione biosynthetic process, in Macrophages, Cell Line (PMID 25204422)
- Quercetin analog inhibits the reaction [[Indomethacin affects glutathione metabolic process] which results in decreased abundance of Glutathione], in Stomach (PMID 38447874)
- Quercetin inhibits the reaction [Carbon Tetrachloride affects glutathione metabolic process], in Liver (PMID 25471833)
- Quercetin inhibits the reaction [[Carbon Tetrachloride affects glutathione metabolic process] which results in increased abundance of Glutathione], in Liver (PMID 25471833)
- Quercetin inhibits the reaction [[Dietary Fats co-treated with Dietary Sucrose] affects glutathione metabolic process], in Liver (PMID 21462320)
- Quercetin inhibits the reaction [[[Dietary Fats co-treated with Dietary Sucrose] affects glutathione metabolic process] which results in decreased abundance of Glutathione], in Liver (PMID 21462320)
- Quercetin inhibits the reaction [[Indomethacin affects glutathione metabolic process] which results in decreased abundance of Glutathione], in Stomach (PMID 38447874)
- Quercetin inhibits the reaction [[ochratoxin A affects glutathione metabolic process] which results in decreased abundance of Glutathione], in Kidney (PMID 39053875)
- [Quercetin co-treated with sodium nitrate] results in increased glutathione peroxidase activity, in Fibroblasts, Cells, Cultured (PMID 24860958)
- Quercetin inhibits the reaction [4-nitro-3-cresol results in decreased glutathione peroxidase activity], in Testis (PMID 22467373)
- Quercetin inhibits the reaction [Benzo(a)pyrene results in decreased glutathione peroxidase activity], in Lung (PMID 18057710)
- Quercetin inhibits the reaction [Cadmium Chloride results in decreased glutathione peroxidase activity], in Testis (PMID 21337715)
- Quercetin inhibits the reaction [Chloroquine results in decreased glutathione peroxidase activity], in Blood, Leukocytes, Mononuclear (PMID 23607047)
- Quercetin inhibits the reaction [Alloxan results in decreased glutathione transferase activity], in Liver (PMID 24946265)
- Quercetin inhibits the reaction [Alloxan results in decreased glutathione transferase activity], in Kidney (PMID 24946265)
- Quercetin inhibits the reaction [Alloxan results in decreased glutathione transferase activity], in Pancreas (PMID 24946265)
- Quercetin inhibits the reaction [Alloxan results in decreased glutathione transferase activity], in Muscle, Skeletal (PMID 24946265)
- Quercetin results in decreased glycogen biosynthetic process, in Muscle, Skeletal (PMID 26627467)
- Quercetin inhibits the reaction [Alloxan results in decreased hexokinase activity], in Liver (PMID 24946265)
- Quercetin inhibits the reaction [Alloxan results in decreased hexokinase activity], in Kidney (PMID 24946265)
- Quercetin inhibits the reaction [Alloxan results in decreased hexokinase activity], in Muscle, Skeletal (PMID 24946265)
- Quercetin inhibits the reaction [Ovalbumin results in increased histamine secretion], in Serum (PMID 31672514)
- Quercetin results in decreased histone acetyltransferase activity, in Intestine, Small, Epithelial Cells (PMID 21857970)
- Quercetin results in decreased histone H3 acetylation, in Intestine, Small, Epithelial Cells (PMID 21857970)
- Quercetin inhibits the reaction [sodium arsenite results in increased histone H3-K9 demethylation], in Leydig Cells, Cell Line, Tumor (PMID 28414027)
- Quercetin promotes the reaction [sodium arsenate affects host-mediated regulation of intestinal microbiota composition], in Cecum (PMID 37797956)
- Quercetin inhibits the reaction [4-nitro-3-cresol results in increased hydrogen peroxide biosynthetic process], in Testis (PMID 22467373)
- Quercetin inhibits the reaction [Cadmium Chloride results in increased hydrogen peroxide biosynthetic process], in Testis (PMID 21337715)
- Quercetin inhibits the reaction [perfluorooctanoic acid results in increased hydrogen peroxide biosynthetic process], in Liver (PMID 26054880)
- [Quercetin co-treated with Curcumin] inhibits the reaction [Benzo(a)pyrene results in increased inflammatory response], in Lung (PMID 28681665)
- Quercetin results in decreased iron import into cell, in Hippocampus, Neurons, Cell Line, Transformed (PMID 36584933)
- Quercetin inhibits the reaction [[ochratoxin A affects iron ion homeostasis] which results in increased abundance of Iron], in Kidney (PMID 39053875)
- Quercetin inhibits the reaction [Ethanol results in increased iron ion import across cell outer membrane], in Liver (PMID 24746831)
- Quercetin inhibits the reaction [Iron Carbonyl Compounds results in increased iron ion import across cell outer membrane], in Liver (PMID 24746831)
- Quercetin inhibits the reaction [Benzo(a)pyrene results in increased lactate dehydrogenase activity], in Serum (PMID 18057710)
- Quercetin inhibits the reaction [Benzo(a)pyrene results in increased lactate dehydrogenase activity], in Lung (PMID 18057710)
- Quercetin inhibits the reaction [Alloxan results in increased L-alanine:2-oxoglutarate aminotransferase activity], in Serum (PMID 24946265)
- Quercetin inhibits the reaction [[Methionine deficiency co-treated with Choline deficiency] results in increased L-alanine:2-oxoglutarate aminotransferase activity], in Serum (PMID 22915297)
- Quercetin inhibits the reaction [Benzo(a)pyrene results in decreased L-ascorbic acid biosynthetic process], in Lung (PMID 18057710)
- Quercetin inhibits the reaction [Alloxan results in increased L-aspartate:2-oxoglutarate aminotransferase activity], in Serum (PMID 24946265)
- Quercetin inhibits the reaction [[Methionine deficiency co-treated with Choline deficiency] results in increased L-aspartate:2-oxoglutarate aminotransferase activity], in Serum (PMID 22915297)
- Quercetin analog inhibits the reaction [Indomethacin results in increased leukocyte migration involved in inflammatory response], in Stomach (PMID 38447874)
- Quercetin inhibits the reaction [[APOE protein mutant form results in increased susceptibility to Dietary Fats] which results in increased leukocyte migration involved in inflammatory response], in Sinus of Valsalva (PMID 22869926)
- Quercetin inhibits the reaction [Indomethacin results in increased leukocyte migration involved in inflammatory response], in Stomach (PMID 38447874)
- Quercetin inhibits the reaction [Oxygen results in decreased leukocyte migration involved in inflammatory response], in Lung (PMID 29432836)
- Quercetin inhibits the reaction [perfluorooctanoic acid results in increased leukocyte migration involved in inflammatory response], in Liver (PMID 26054880)
- Quercetin inhibits the reaction [potassium superoxide results in increased leukocyte migration involved in inflammatory response], in Peritoneal Cavity (PMID 25714890)
- Quercetin inhibits the reaction [Dietary Fats results in increased lipid biosynthetic process], in Liver (PMID 22447684)
- [Glutathione co-treated with Quercetin] results in decreased lipid catabolic process, in Macrophages, Cell Line (PMID 25204422)
- Quercetin inhibits the reaction [4-nitro-3-cresol results in increased lipid catabolic process], in Testis (PMID 22467373)
- Quercetin inhibits the reaction [Alloxan results in increased lipid catabolic process], in Liver (PMID 24946265)
- Quercetin inhibits the reaction [Alloxan results in increased lipid catabolic process], in Kidney (PMID 24946265)
- Quercetin inhibits the reaction [Alloxan results in increased lipid catabolic process], in Pancreas (PMID 24946265)
- Quercetin inhibits the reaction [[APOE protein mutant form affects the susceptibility to 2,2'-azobis(2-amidinopropane)] which results in increased lipid catabolic process], in Plasma (PMID 9568736)
